Sco-GEM: TETRAHYDROBIOPTERIN METABOLISM
Organism: Streptomyces coelicolor A3(2)
3 reactions and 1 gene.
The model file names no subsystems; reactions are grouped by the subsystem or pathway that their identifiers have in BiGG, VMH, KEGG or MetaCyc, so a group may be only a fragment of its pathway.

1. GTP cyclohydrolase I (r0120), EC 3.5.4.16
   GTP + H2O <=> Formamidopyrimidine nucleoside triphosphate  (cytoplasm)
   Genes: folE
   KEGG R00428; MetaNetX MNXR138935

2. GTP cyclohydrolase I (r0777), EC 3.5.4.16
   2,5-Diaminopyrimidine nucleoside triphosphate <=> 2,5-Diamino-6-(5'-triphosphoryl-3',4'-trihydroxy-2'-oxopentyl)- amino-4-oxopyrimidine  (cytoplasm)
   Genes: folE
   KEGG R05048; MetaNetX MNXR105383

3. GTP cyclohydrolase I (r0708), EC 3.5.4.16
   2,5-Diamino-6-(5'-triphosphoryl-3',4'-trihydroxy-2'-oxopentyl)- amino-4-oxopyrimidine => 2-Amino-4-hydroxy-6-(erythro-1,2,3-trihydroxypropyl)dihydropteridine triphosphate + H2O + H+  (cytoplasm)
   Genes: folE
   KEGG R04639; MetaNetX MNXR105370, MNXR138944